COX8C: pathway-derived functional interactions
Reactome functional interaction network. Organism: Homo sapiens.

- COX8C inhibits (-) and is acted on by [activation, inhibition] HIGD1C.
- COX8C is acted on by [activation] HIGD1A, HIGD2A, RAB5IF.
- COX8C is acted on by [catalysis, same complex, shared input] COA3.
- COX8C is acted on by [catalysis] COA5, COQ10A, COQ10B, COX11, COX15, COX16, COX19, SCO1, SCO2.
- COX8C is functionally linked, without direction, to [catalysis, inhibition] CYCS.
- COX8C is functionally linked, without direction, to [same complex, same reaction, shared input] COX4I1, COX4I2, COX5A, COX6A1, COX6A2, COX6B1, COX6B2, COX6C, COX7A1, COX7A2, COX7A2L, COX7B, COX7C, MT-CO1, MT-CO2, MT-CO3, NDUFA4.
- COX8C is functionally linked, without direction, to [same complex, same reaction] COX5B.
- COX8C is functionally linked, without direction, to [same complex, shared input] CMC1, COA1, COX14, SMIM20, SURF1.
- COX8C is functionally linked, without direction, to [same reaction] COX8A.
- COX8C is functionally linked, without direction, to [shared input] TIMM21.